a  [tubulin]-(gamma-(poly-alpha-L-glutamyl)-L-glutamyl)-L-glutamate (cpd45337) in ModelSEED biochemistry

formula C20H25N4O12R3, charge -2; SMILES *[NH2+][C@@H](CCC(=O)N[C@@H](CCC(=O)[O-])C(=O)N[C@@H](CCC(=O)[O-])C(=O)N[C@@H](CCC(=O)[O-])C(=O)O*)C(*)=O

MetaCyc Tubulin-n-a-Glu-g-Glu-Glu

Formed in:
- ATP + L-Glutamate + Protein-alpha-L-Glutamates <=> ADP + Phosphate + H+ + a  [tubulin]-(gamma-(poly-alpha-L-glutamyl)-L-glutamyl)-L-glutamate (rxn58526)
- ATP + L-Glutamate + a [tubulin]-(alpha-glutamyl-gamma-L-glutamyl)-L-glutamate <=> ADP + Phosphate + H+ + a  [tubulin]-(gamma-(poly-alpha-L-glutamyl)-L-glutamyl)-L-glutamate (rxn59901)